phenylserine aldolase
EC 4.1.2.26
Class: Lyases > Carbon-carbon lyases > Aldehyde-lyases
Systematic name: L-threo-3-phenylserine benzaldehyde-lyase (glycine-forming)
Also called: L-threo-3-phenylserine benzaldehyde-lyase

Reaction:
  L-threo-3-phenylserine = glycine + benzaldehyde

Reactions in KEGG:
  L-threo-3-Phenylserine <=> Glycine + Benzaldehyde (R01766)

Substrates:
  L-threo-3-phenylserine

Products:
  glycine; benzaldehyde

Comment:
  A pyridoxal-phosphate protein.

History:
  EC 4.1.2.26 created 1972

References:
  BRUNS FH and FIEDLER L. Enzymatic cleavage and synthesis of L-threo-beta-phenylserine and L-erythro-beta-Phenyldrine. Nature 181:1533-4 (1958) PMID:13566053
